Pathway figure: Agmatine as a novel candidate for rapid-onset antidepressant response
Paper: Agmatine as a novel candidate for rapid-onset antidepressant response. Ana Paula Valverde, et al. World J Psychiatry. 2021 Nov 19;11(11):981-996. PMC8613765, F1

Caption: Supposed intracellular signaling pathway implicated in ketamine’s antidepressant-like effects. A: Ketamine antagonizes N-methyl-D-aspartic acid receptors in GABAergic interneurons, which in turn attenuate the inhibitory action of this system on glutamatergic tonus. Subsequently, the disinhibition of pyramidal cells results in a burst of glutamatergic transmission; B: The glutamate released in the synaptic cleft preferentially stimulates alpha-amino-3-hydroxy-methyl-5-4-isoxazole propionic acid (AMPA) receptors, which promotes a transient sodium influx that depolarizes the neurons and activates voltage-dependent calcium channels. C: This event causes the exocytosis of synaptic vesicles containing brain-derived neurotrophic factor (BDNF) in the synaptic cleft[,]. BDNF culminates in protein kinase B activation that can phosphorylate and activate mechanistic target of rapamycin complex 1 (mTORC1). In turn, mTORC1 phosphorylates the 70-kDa ribosomal protein S6 kinase at Thr389, which regulates synaptic protein synthesis such as AMPA receptor subunit 1 and postsynaptic density-95, which contribute to dendritic spine formation and synaptogenesis[,]. NMDA: N-methyl-D-aspartic acid; AMPA: Alpha-amino-3-hydroxy-methyl-5-4-isoxazole propionic acid; BDNF: Brain-derived neurotrophic factor; VDCC: Voltage-dependent calcium channels; PI3K: Phosphatidylinositol 3-kinase; Akt: Protein kinase B; TrkB: Tropomyosin receptor kinase B; GluA1: Glutamate AMPA receptor subunit 1; mTORC1: mechanistic target of rapamycin complex 1; PSD-95: postsynaptic density protein-95 kDa.
